4-phenylphenol
Danio rerio, Comparative Toxicogenomics Database, MeSH C019046

Interactions in context:
- 4-phenylphenol inhibits the reaction [[6-fluorotestosterone co-treated with Norgestrel] binds to and results in increased activity of AR protein] (PMID 33049310)
- 4-phenylphenol binds to and results in increased activity of ESR1 protein (PMID 33049310)
- 4-phenylphenol binds to and results in increased activity of ESR2A protein (PMID 33049310)
- 4-phenylphenol binds to and results in increased activity of ESR2B protein (PMID 33049310)
- 4-phenylphenol binds to and results in increased activity of THRB protein (PMID 33049310)
